EC 1.1.99.2: L-2-hydroxyglutarate dehydrogenase

Other names: alpha-hydroxyglutarate dehydrogenase; alpha-hydroxyglutarate oxidoreductase; alpha-ketoglutarate reductase; hydroxyglutaric dehydrogenase; L-alpha-hydroxyglutarate dehydrogenase
Class: Oxidoreductases (EC 1.-.-.-) > Acting on the CH-OH group of donors (EC 1.1.-.-) > With other acceptors (EC 1.1.99.-)
Reaction catalysed:
- (S)-2-hydroxyglutarate + A = 2-oxoglutarate + AH2
Rhea reactions: (S)-2-hydroxyglutarate + A = 2-oxoglutarate + AH2 (RHEA:21252)
Cofactors recorded on its proteins: FAD (14)

Swiss-Prot proteins (14 in 14 organisms):
- Accumulibacter regalis: lhgO_1 (A0A011QK89)
- Achromobacter aegrifaciens: lhgO (A0A0M7LBC1)
- Arabidopsis thaliana (Mouse-ear cress): L2HGDH (Q9LES4)
- Bos taurus (Bovine): L2HGDH (A7MBI3)
- Caenorhabditis briggsae: CBG06643 (A8X2R1)
- Caenorhabditis elegans: lhgd-1 (Q9N4Z0)
- Dictyostelium discoideum (Social amoeba): l2hgdh (Q55GI5)
- Drosophila melanogaster (Fruit fly): L2HGDH (Q9VJ28)
- Homo sapiens (Human): L2HGDH (Q9H9P8)
- Indibacter alkaliphilus (strain CCUG 57479 / KCTC 22604 / LW1): A33Q_0852 (S2DJ52)
- Mus musculus (Mouse): L2hgdh (Q91YP0)
- Nematostella vectensis (Starlet sea anemone): v1g172254 (A7SMW7)
- Pongo abelii (Sumatran orangutan) (Pongo pygmaeus abelii): L2HGDH (Q5R9N7)
- Rattus norvegicus (Rat): L2hgdh (D3ZVS2)
